Protein lipoylation via exogenous pathway in Salmonella typhimurium (strain LT2 / SGSC1412 / ATCC 700720)

Class: Protein modification

Sub-pathway: protein N(6)-(lipoyl)lysine from lipoate
Step 1 of 2: Lipoate-protein ligase A, gene lplA (STM4576), UniProt Q8ZJV1, EC 6.3.1.20
  L-lysyl-[lipoyl-carrier protein] + (R)-lipoate + ATP = N(6)-[(R)-lipoyl]-L-lysyl-[lipoyl-carrier protein] + AMP + diphosphate + H(+) [RHEA:49288]
  Location: Cytoplasm
  Function: Catalyzes both the ATP-dependent activation of exogenously supplied lipoate to lipoyl-AMP and the transfer of the activated lipoyl onto the lipoyl domains of lipoate-dependent enzymes.
  Evidence for the pathway: by sequence model
Step 2 of 2: Lipoate-protein ligase A, gene lplA (STM4576), UniProt Q8ZJV1, EC 6.3.1.20
  L-lysyl-[lipoyl-carrier protein] + (R)-lipoate + ATP = N(6)-[(R)-lipoyl]-L-lysyl-[lipoyl-carrier protein] + AMP + diphosphate + H(+) [RHEA:49288]
  Location: Cytoplasm
  Evidence for the pathway: by sequence model
